# Targets of UME1

Organism: Saccharomyces cerevisiae S288C
Source: Saccharomyces Genome Database

Activated targets (2):
- CTT1 (YGR088W), catalase T: Northern assay, cellular response to heat
- ALD3 (YMR169C), aldehyde dehydrogenase (NAD(+)) ALD3: Northern assay, cellular response to heat

Regulator gene: YPL139C, Ume1p
